# fwd, four wheel drive (Drosophila melanogaster)

Lipid-related gene in the LIPID MAPS Proteome Database (LMP008939). Gene ID 45374. UniProt Q9W0R8, Q9BKJ2.

Synonyms: anon-WO0118547.259; CG7004; Dmel\CG7004; Fwd; PI4K
Map Location: 61C1-61C1
Similarity: Contains PI3K/PI4K domain.
GO function: 1-phosphatidylinositol 4-kinase activity (NAS)
GO process: Golgi organization (IMP); actomyosin contractile ring contraction (IMP); determination of adult lifespan (IMP); male germline ring canal formation (IMP); male meiosis cytokinesis (IMP); meiosis I cytokinesis (IMP); meiosis II cytokinesis (IMP); meiotic spindle stabilization (IMP); phosphatidylinositol biosynthetic process (IEA); phosphatidylinositol-mediated signaling (IEA); phosphorylation (NAS); regulation of establishment of planar polarity (IMP); spermatocyte division (IMP); spermatogenesis (IMP)
GO component: cytoplasm (IBA)
Domains: Phosphatidylinositol 3-/4-kinase, catalytic domain; Phosphatidylinositol 3/4-kinase, conserved site; Phosphatidylinositol 4-kinase; Phosphatidylinositol Kinase; Protein kinase-like domain